SUI2 (SGD:S000003767)
Organism: Saccharomyces cerevisiae S288C
Type: Gene Ontology causal activity model

Annotated activities:
- SUI2 acts in formation of translation preinitiation complex [direct assay: PMID 12008673]
Other statements:
- SUI2 (contributes to GTP binding) [direct assay: PMID 14698289]
- SUI2 (contributes to methionyl-initiator methionine tRNA binding) [direct assay: PMID 16565414]
- SUI2 (located in cytoplasm) [high throughput direct assay: PMID 11914276]
- SUI2 (located in cytoplasmic stress granule) [high throughput direct assay: PMID 26777405]
- SUI2 (part of eukaryotic 48S preinitiation complex) [direct assay: PMID 17242201]
- SUI2 (part of eukaryotic translation initiation factor 2 complex) [mutant phenotype: PMID 2649894]
- SUI2 (part of multi-eIF complex) [direct assay: PMID 15838098]